Curated chemical-gene interactions, Comparative Toxicogenomics Database
Organism: Homo sapiens

Effects on cell and tissue processes:
- the compound results in increased negative regulation of cell population proliferation, in A549 Cells (PMID 31982400)

Compound: dimethyldodecylbenzylammonium (MeSH C015163)
